A drug

[Properties]
- Formula: C66H83N17O13. (C2H4O2)x. yH2O

[Efficacy]
- Anti-endometriosis, Gonadotropin-releasing hormone receptor agonist

[Diseases]
- Central precocious puberty
- Endometriosis

[Targets]
- GNRHR

[Pathways of the targets]
- Neuroactive ligand-receptor interaction (hsa04080)
- GnRH signaling pathway (hsa04912)

[Networks]
- KISS1-GnRH-LH/FSH-E2 signaling (nt06323)

[Class]
- Hormonal agent
- DG01494  Gonadotropin-releasing hormone receptor agonist

The drug described above: Nafarelin acetate (USAN)
KEGG drug D00990
Also called: Nafarelin acetate hydrate (JAN); Synarel (TN)

[Classification]
- Anatomical Therapeutic Chemical (ATC) classification > H SYSTEMIC HORMONAL PREPARATIONS, EXCL. SEX HORMONES AND INSULINS > H01 PITUITARY AND HYPOTHALAMIC HORMONES AND ANALOGUES > H01C HYPOTHALAMIC HORMONES > H01CA Gonadotropin-releasing hormones > H01CA02 Nafarelin
- USP drug classification > Hormonal Agents, Suppressant (Pituitary) > Nafarelin
- Therapeutic category of drugs in Japan > 2  Agents affecting individual organs > 24  Hormones > 249  Miscellaneous > 2499  Others
- Drug groups > Hormonal agent > DG01494  Gonadotropin-releasing hormone receptor agonist > DG00500  Nafarelin
- Target-based classification of drugs > G Protein-coupled receptors > Rhodopsin family > Gonadotropin-releasing hormone > GNRHR

[Comment]
- Therapeutic category: 2499
- ATC code: H01CA02
- Chemical structure group: DG00500
- Product (DG00500): D00990<JP/US>

[Cross-references]
- CAS: 86220-42-0
- PubChem: 7848053
- ChEBI: 7446
- LigandBox: D00990
